Scheme of metabolic pathway of decomposition of plant carbohydrates by B
Comparison of enzymatic activities and proteomic profiles of Butyrivibrio fibrisolvens grown on different carbon sources. Hana Sechovcová, et al. Proteome Sci. 2019;17:2. PMC6545216, F5

Scheme of metabolic pathway of decomposition of plant carbohydrates by B. fibrisolvens 3071. Red colour indicates enzymes detected in this study as spots with significantly different intensity depending on the carbon source
